Pathway figure: Functional Genomics Identifies Tis21-Dependent Mechanisms and Putative Cancer Drug Targets Underlying Medulloblastoma Shh-Type Development
Paper: Functional Genomics Identifies Tis21-Dependent Mechanisms and Putative Cancer Drug Targets Underlying Medulloblastoma Shh-Type Development. Giulia Gentile, et al. Front Pharmacol. 2016;7:449. PMC5127835, F2
Text mining of the figure suggests these Mus musculus genes: Mp, Tnf, Saa, Trac, Notch1, te, ap, Par2, Apo

Caption: A molecular overview of our Shh-deregulated mouse model, characterized by the genetic disruption of hedgehog signaling resulting from a heterozygous mutation in the negative regulators Ptch1, whose effects are enhanced by the homozygous deletion of the Tis21 tumor suppressor gene. The figure shows the proteins mainly involved in neural developmental pathways, encoded by the differentially expressed genes of set B and set D and shown in their subcellular compartments. Each differentially expressed pathway object is labeled with a thermometer that indicates the gene expression changes: downward thermometers have a blue color and indicate down-regulated expression, whereas upward thermometers have a red color and indicate up-regulated expression. The thermometer number 1 is related to the pairwise comparison Ptch1+/−/Tis21+/+ vs. wild type Set B, while the thermometer number 2 is related to the pairwise comparison Ptch1+/−/Tis21−/− vs. wild type Set D. Signaling cross-talks between developmental pathways involved in pre-neoplastic GCPs development are initiated by different growth factors and cytokines, the most part of which interacts with G-protein coupled receptors. This is supported by a strong up-regulation of many members of heterotrimeric G-proteins, their target molecules and regulators (data not shown in figure). Among those reported in literature as involved in MB (Roussel and Hatten, ), developmental signaling pathways appear to be up-reregulated in our experimental data, according to the far fewer percentages of negative signature genes (Chen et al., ) and the over-representation of WNT and axonal guidance genes present in human MB Shh-type (Northcott et al., ). Interestingly, a β-Catenin-Gli1 balanced interaction has been recently reported to regulate Shh-driven MB tumor growth in Ptch1 heterozygous mice in vitro (Zinke et al., ), while Sox7, a transcription factor that is known to reduce Wnt/β-Catenin stimulated transcription in a dose-dependent manner (Takash et al., ), is up-regulated in Set B and Tis21 ablation enhances its up-regulation in Set D (data not shown in figure). Furthermore, Smo-dependent non-canonical Shh pathways (Jenkins, ), which have been reported to modulate cytoskeleton-dependent processes and fluctuation of Ca2+ through the plasma membrane in mammalian neurons (Brennan et al., ) and suggested in possible association with MB (Briscoe and Therond, ), are put in light here for the first time as related to the MB Shh-type mouse model. Evidences of a deregulated Slit-Robo pathway, which is implicated in neuronal migration (Wong et al., ; Marillat et al., ), are present in our data with the up-regulation of the axon guidance receptor Robo4. The ligand of Robo4, Slit2, has been linked to the inhibition of MB cell invasion (Werbowetski-Ogilvie et al., ). Proteins belonging to the ubiquitin-dependent degradation of GCPs cell cycle regulators [24] have their genes up-regulated in our model, in particular a number of ubiquitin-conjugating enzymes and some constituents of the SCF (Skip1, Cullin1, F-box)-E3 ubiquitin ligase complex. Among them, a substrate recognition component of the SCF-type E3 ubiquitin ligase, the F-box protein Fbw7, which has been linked to a premature migration of GCPs in conditional Fbw7-knockout mice [30]. An up-regulation genes coding for proteins involved in palmitoylation (i.e., HHAT) and transport of Shh (i.e., DISP1) is noticed in in Set D, where Ptch1 sterol-sensing domain seems to control Smoothened activity through Ptch1 vesicular trafficking [34]. Retinoblastoma-associated protein (Rb), as well as its downstream effectors E2F3 and E2F5, has its correspondent gene up-regulated in set D, where the deregulation of the Rb/E2F tumor suppressor complex in MB Shh-driven has been already associated to the E2F1-dependent regulation of lipogenic enzymes in primary cerebellar granule neuron precursors (Bhatia et al., ). Figure below shows the set of symbols whereby network objects and interactions between objects are indicated in this figure.
